OSI-420
Type: chemical
Organism: Homo sapiens
Identifier: CID:18924996

Targets:
1. OSI-420 (chemical) down-regulates EGFR by chemical inhibition. Other